Thiamine diphosphate biosynthesis in Bifidobacterium longum (strain NCC 2705)

Class: Cofactor biosynthesis

Member: Thiazole synthase, gene thiG (BL1055), UniProt Q8G5F6, EC 2.8.1.10
  [ThiS sulfur-carrier protein]-C-terminal-Gly-aminoethanethioate + 2-iminoacetate + 1-deoxy-D-xylulose 5-phosphate = [ThiS sulfur-carrier protein]-C-terminal Gly-Gly + 2-[(2R,5Z)-2-carboxy-4-methylthiazol-5(2H)-ylidene]ethyl phosphate + 2 H2O + H(+) [RHEA:26297]
  Location: Cytoplasm
  Evidence for the pathway: by sequence model

Sub-pathway: 4-methyl-5-(2-phosphoethyl)-thiazole from 5-(2-hydroxyethyl)-4-methylthiazole
Step 1 of 1: Hydroxyethylthiazole kinase, gene thiM (BL0115), UniProt Q8G7X0, EC 2.7.1.50
  5-(2-hydroxyethyl)-4-methylthiazole + ATP = 4-methyl-5-(2-phosphooxyethyl)-thiazole + ADP + H(+) [RHEA:24212]
  Cofactors: Mg(2+)
  Evidence for the pathway: by sequence model

Sub-pathway: thiamine phosphate from 4-amino-2-methyl-5-diphosphomethylpyrimidine and 4-methyl-5-(2-phosphoethyl)-thiazole
Step 1 of 1: Thiamine biosynthesis bifunctional protein ThiEC, gene thiE/thiC (BL0114), UniProt Q8G7X1, EC 2.5.1.3, 4.1.99.17
  2-[(2R,5Z)-2-carboxy-4-methylthiazol-5(2H)-ylidene]ethyl phosphate + 4-amino-2-methyl-5-(diphosphooxymethyl)pyrimidine + 2 H(+) = thiamine phosphate + CO2 + diphosphate [RHEA:47844]
  2-(2-carboxy-4-methylthiazol-5-yl)ethyl phosphate + 4-amino-2-methyl-5-(diphosphooxymethyl)pyrimidine + 2 H(+) = thiamine phosphate + CO2 + diphosphate [RHEA:47848]
  4-methyl-5-(2-phosphooxyethyl)-thiazole + 4-amino-2-methyl-5-(diphosphooxymethyl)pyrimidine + H(+) = thiamine phosphate + diphosphate [RHEA:22328]
  5-amino-1-(5-phospho-beta-D-ribosyl)imidazole + S-adenosyl-L-methionine = 4-amino-2-methyl-5-(phosphooxymethyl)pyrimidine + CO + 5'-deoxyadenosine + formate + L-methionine + 3 H(+) [RHEA:24840]
  Cofactors: [4Fe-4S] cluster
  Function: Condenses 4-methyl-5-(beta-hydroxyethyl)thiazole monophosphate (THZ-P) and 2-methyl-4-amino-5-hydroxymethyl pyrimidine pyrophosphate (HMP-PP) to form thiamine monophosphate (TMP).
  Function: Catalyzes the synthesis of the hydroxymethylpyrimidine phosphate (HMP-P) moiety of thiamine from aminoimidazole ribotide (AIR) in a radical S-adenosyl-L-methionine (SAM)-dependent reaction.
